A KEGG module

[Reaction steps]
Step 1: Ubiquinone + Succinate => Ubiquinol + Fumarate. Ubiquinone + Succinate <=> Ubiquinol + Fumarate (R13223, EC 1.3.5.1); catalysed by succinate dehydrogenase (ubiquinone) flavoprotein subunit (SDHA, SDH1, K00234), succinate dehydrogenase (ubiquinone) iron-sulfur subunit (SDHB, SDH2, K00235). Genes: human SDHA, SDHB; budding yeast SDH9, SDH1, SDH2; Arabidopsis SDH1-2, SDH1-1, SDH2-1, SDH2-2, SDH2-3.

[Required orthologs, block by block]
Step 1: complex of succinate dehydrogenase (ubiquinone) cytochrome b560 subunit (SDHC, SDH3, K00236) + [succinate dehydrogenase (ubiquinone) membrane anchor subunit (SDHD, SDH4, K00237) or succinate dehydrogenase (ubiquinone) subunit 4 (SDH4, K25801)] + succinate dehydrogenase (ubiquinone) flavoprotein subunit (SDHA, SDH1, K00234) + succinate dehydrogenase (ubiquinone) iron-sulfur subunit (SDHB, SDH2, K00235)

[Logical definition]
K00236+(K00237,K25801)+K00234+K00235

This module is Succinate dehydrogenase (ubiquinone).
KEGG module M00148
Type: Pathway module

[Pathways]
Oxidative phosphorylation (map00190)
Metabolic pathways (map01100)
